Kinetic measurements of one enzymatic reaction
Homo sapiens: enzyme, SLC22A1 (O15245). Source: Amino acids in transmembrane helix 1 confer major functional differences between human and mouse orthologs of the polyspecific membrane transporter OCT1 (PMID 35469921).
  - forward direction
Mus musculus: enzyme, Slc22a1 (O08966). Source: Amino acids in transmembrane helix 1 confer major functional differences between human and mouse orthologs of the polyspecific membrane transporter OCT1 (PMID 35469921).
  - forward direction

Reaction: Pirbuterol <-> Pirbuterol (SABIO-RK)